S-Glutathionylated proteins

Organism: Plasmodium falciparum 3D7
Source: Malaria Parasite Metabolic Pathways (MPMP)

Roles in the map and the genes that fill them:
- PF3D7_0520900: S-adenosyl-L-homocysteine hydrolase adenosylhomocysteinase
- PF3D7_1416500: NADP-specific glutamate dehydrogenase
- PF3D7_1033100: S-adenosylmethionine decarboxylase/ornithine decarboxylase
- PF3D7_0922200: S-adenosylmethionine synthetase
- PF3D7_0915400: ATP-dependent 6-phosphofructokinase
- PF3D7_1021600: deoxyribose-phosphate aldolase, putative
- PF3D7_1015900: enolase
- PF3D7_1436000: glucose-6-phosphate isomerase
- PF3D7_1462800: glyceraldehyde-3-phosphate dehydrogenase
- PF3D7_1113700: glyoxalase I
- PF3D7_0624000: hexokinase
- PF3D7_0406400
- PF3D7_1324900: L-lactate dehydrogenase
- PF3D7_1342800
- PF3D7_1012500: phosphoglucomutase, putative
- PF3D7_0922500: phosphoglycerate kinase
- PF3D7_1120100: phosphoglycerate mutase, putative
- PF3D7_1325100: phosphoribosylpyrophosphate synthetase
- PF3D7_0626800: pyruvate kinase
- PF3D7_0514600: ribose-5-phosphate isomerase
- PF3D7_0610800
- PF3D7_1439900: triosephosphate isomerase
- PF3D7_0731600: acyl-CoA synthetase
- PF3D7_1401800: choline kinase
- PF3D7_1124600: ethanolamine kinase
- PF3D7_1147500: protein farnesyltransferase subunit beta
- PF3D7_1232200: dihydrolipoyl dehydrogenase, mitochondrial
- PF3D7_0525100: acyl-CoA synthetase
- PF3D7_1238800: acyl-CoA synthetase
- PF3D7_0104400
- PF3D7_0511800: inositol-3-phosphate synthase
- PF3D7_0110600: phosphatidylinositol-4-phosphate 5-kinase
- PF3D7_1343000: phosphoethanolamine N-methyltransferase
- PF3D7_1029600: adenosine deaminase
- PF3D7_1008900: adenylate kinase
- PF3D7_0206700: adenylosuccinate lyase
- PF3D7_1354500: adenylosuccinate synthetase
- PF3D7_0417200
- PF3D7_1410200: CTP synthase
- PF3D7_1127100: deoxyuridine 5'-triphosphate nucleotidohydrolase dUTP pyrophosphatase
- PF3D7_1472900: dihydroorotase, putative
- PF3D7_1012400: hypoxanthine-guanine phosphoribosyltransferase
- PF3D7_0920800: inosine-5'-monophosphate dehydrogenase
- PF3D7_1366500: nucleoside diphosphate kinase
- PF3D7_0512700: orotate phosphoribosyltransferase
- PF3D7_1405600: ribonucleoside-diphosphate reductase small chain, putative
- PF3D7_1015800: ribonucleoside-diphosphate reductase small chain, putative
- PF3D7_1251300: thymidylate kinase
- PF3D7_0111500: UMP-CMP kinase, putative
- PF3D7_0513300
- PF3D7_1337200: 1-deoxy-D-xylulose 5-phosphate synthase
- PF3D7_0627500: protein DJ-1
- PF3D7_0628000: 6-pyruvoyltetrahydropterin synthase
- PF3D7_0204500: aspartate transaminase
- PF3D7_1312600: 2-oxoisovalerate dehydrogenase subunit alpha, mitochondrial, putative
- PF3D7_1308200: carbamoyl phosphate synthetase
- PF3D7_0623000: chorismate synthase
- PF3D7_0810800: hydroxymethyldihydropterin pyrophosphokinase-dihydropteroate synthase
- PF3D7_1224000: GTP cyclohydrolase I
- PF3D7_0926700: glutamine-dependent NAD(+) synthetase, putative
- PF3D7_0608800: ornithine aminotransferase
- PF3D7_0621200: pyridoxine biosynthesis protein PDX1
- PF3D7_1235600: serine hydroxymethyltransferase
- PF3D7_1247400
- PF3D7_1149000
- PF3D7_0823300
- PF3D7_0320900
- PF3D7_1105100
- PF3D7_0714000: histone H2B variant
- PF3D7_1105000
- PF3D7_1446600: centrin-2
- PF3D7_0110700
- PF3D7_1329300: chromatin assembly factor 1 subunit, putative
- PF3D7_1224500: histone chaperone ASF1
- PF3D7_1220900
- PF3D7_0509100
- PF3D7_0919000: nucleosome assembly protein
- PF3D7_1203700: nucleosome assembly protein
- PF3D7_1367000: suppressor of kinetochore protein 1, putative
- PF3D7_0308200: T-complex protein 1 subunit eta
- PF3D7_0517400: FACT complex subunit SPT16, putative
- PF3D7_1016300: glycophorin binding protein
- PF3D7_0930300: merozoite surface protein 1
- PF3D7_1335100: merozoite surface protein 7
- PF3D7_0905400
- PF3D7_1466900
- PF3D7_1410400: rhoptry-associated protein 1
- PF3D7_0501600
- PF3D7_0501500
- PF3D7_1246200: actin I
- PF3D7_0503400: actin-depolymerizing factor 1
- PF3D7_0109400: tubulin-specific chaperone a, putative
- PF3D7_0935800: cytoadherence linked asexual protein 9
- PF3D7_0302500
- PF3D7_0500800
- PF3D7_0722400: OBG-like ATPase 1, putative
- PF3D7_0812400: karyopherin alpha
- PF3D7_1336800: nuclear movement protein, putative
- PF3D7_1412300: nuclear transport factor 2, putative
- PF3D7_0419600: ran-specific GTPase-activating protein 1, putative
- PF3D7_0820700: 2-oxoglutarate dehydrogenase E1 component
- PF3D7_1235700: ATP synthase subunit beta, mitochondrial
- PF3D7_0720400: ferrodoxin reductase-like protein
- PF3D7_1034400: flavoprotein subunit of succinate dehydrogenase
- PF3D7_0927300: fumarate hydratase
- PF3D7_1345700: isocitrate dehydrogenase [NADP], mitochondrial
- PF3D7_0523100
- PF3D7_0112000
- PF3D7_1215300
- PF3D7_0818200: 14-3-3 protein
- PF3D7_1470900: proteasome subunit beta type-2, putative
- PF3D7_1011400: proteasome subunit beta type-5
- PF3D7_1130400: 26S protease regulatory subunit 6A, putative
- PF3D7_1403900: serine/threonine protein phosphatase cpped1
- PF3D7_0932300: M18 aspartyl aminopeptidase
- PF3D7_1426200: protein arginine N-methyltransferase 1
- PF3D7_0108000
- PF3D7_1238100: calcyclin binding protein, putative
- PF3D7_1434200: calmodulin
- PF3D7_0934800: cAMP-dependent protein kinase catalytic subunit
- PF3D7_1223100: cAMP-dependent protein kinase regulatory subunit
- PF3D7_1136500: casein kinase 1
- PF3D7_1103700: casein kinase II beta chain
- PF3D7_1342400
- PF3D7_1108400
- PF3D7_0619400: cell division cycle protein 48 homologue, putative
- PF3D7_0708800
- PF3D7_1232100: 60 kDa chaperonin
- PF3D7_1124700: GrpE protein homolog, mitochondrial, putative
- PF3D7_0510200: peptidyl-prolyl cis-trans isomerase
- PF3D7_0207600: serine repeat antigen 5
- PF3D7_0207700
- PF3D7_0207800: serine repeat antigen 3
- PF3D7_1116700: dipeptidyl aminopeptidase 1 cathepsin C, homolog
- PF3D7_0827900: protein disulfide isomerase
- PF3D7_1216900: DNA-binding chaperone, putative
- PF3D7_1360800: falcilysin
- PF3D7_1115700: cysteine proteinase falcipain 2a falcipain 2
- PF3D7_1115300: falcipain 2' cysteine proteinase falcipain 2b
- PF3D7_1115400: cysteine proteinase falcipain 3
- PF3D7_1408100: plasmepsin III histo-aspartic protease
- PF3D7_0213100: protein SIS1
- PF3D7_0818900: PfHsp70-1
- PF3D7_0917900: PfHsp70-2
- PF3D7_0708400: heat shock protein 90
- PF3D7_1108700: heat shock protein 40, type ii
- PF3D7_1134000: PfHsp70-3
- PF3D7_1443900: heat shock protein 90, putative
- PF3D7_1015600: heat shock protein 60
- PF3D7_0527500
- PF3D7_0316300: inorganic pyrophosphatase
- PF3D7_1446200: M17 leucyl aminopeptidase
- PF3D7_1311800: M1-family alanyl aminopeptidase
- PF3D7_1015300: methionine aminopeptidase 1b, putative
- PF3D7_0621800: nascent polypeptide-associated complex subunit alpha, putative
- PF3D7_0708300: EKC/KEOPS complex subunit BUD32
- PF3D7_0628200: eukaryotic translation initiation factor 2-alpha kinase
- PF3D7_0902800: serine repeat antigen 9
- PF3D7_1454400: aminopeptidase P
- PF3D7_1115600: peptidyl-prolyl cis-trans isomerase
- PF3D7_0804800: peptidyl-prolyl cis-trans isomerase
- PF3D7_0322000: peptidyl-prolyl cis-trans isomerase
- PF3D7_1211800: polyubiquitin
- PF3D7_1407900: plasmepsin I
- PF3D7_1408000: plasmepsin II
- PF3D7_1407800: plasmepsin IV
- PF3D7_0718500
- PF3D7_0904500: prefoldin subunit 4, putative
- PF3D7_1428300: proliferation-associated protein 2g4, putative
- PF3D7_0803800: proteasome subunit beta type-4
- PF3D7_0317000: proteasome subunit alpha type-3, putative
- PF3D7_0931800: proteasome subunit beta type-6, putative
- PF3D7_0317800
- PF3D7_0608500: proteasome subunit alpha type-2, putative
- PF3D7_0907700
- PF3D7_0727400: proteasome subunit alpha type-5, putative
- PF3D7_0807500: proteasome subunit alpha type-6, putative
- PF3D7_0518300: proteasome subunit beta type-1, putative
- PF3D7_1328100: proteasome subunit beta type-7, putative
- PF3D7_1353800: proteasome subunit alpha type-4, putative
- PF3D7_1353900: proteasome subunit alpha type-7, putative
- PF3D7_0817500: histidine triad nucleotide-binding protein 1
- PF3D7_1138500: protein phosphatase 2C protein phosphatase PPM2
- PF3D7_0810500: protein phosphatase PPM7, putative
- PF3D7_0802800: serine/threonine protein phosphatase 2B catalytic subunit A
- PF3D7_1474800: proteasome subunit alpha type-1, putative
- PF3D7_1344200: PfHsp70-y
- PF3D7_0921000
- PF3D7_1117100: ubiquitin carboxyl-terminal hydrolase uch54
- PF3D7_1225800: ubiquitin-activating enzyme E1
- PF3D7_1203900: ubiquitin-conjugating enzyme E2
- PF3D7_0305700: ubiquitin-conjugating enzyme mms2, putative
- PF3D7_0527100: ubiquitin-conjugating enzyme E2 13
- PF3D7_0826100: HECT-like E3 ubiquitin ligase, putative
- PF3D7_1020900: ADP-ribosylation factor 1
- PF3D7_1244600: ADP-ribosylation factor GTPase-activating protein 1, arfgap1
- PF3D7_0418500: trafficking protein particle complex subunit 3, putative
- PF3D7_1121600: parasitophorous vacuole membrane antigen QF 116 exported protein 1 circumsporozoite-related antigen
- PF3D7_1108600: endoplasmic reticulum-resident calcium binding protein
- PF3D7_1222300: endoplasmin, putative
- PF3D7_1471100: exported protein 2
- PF3D7_0826700: receptor for activated c kinase
- PF3D7_1229400: macrophage migration inhibitory factor
- PF3D7_0513800: ras-related protein Rab-1A
- PF3D7_0512600: ras-related protein Rab-1B
- PF3D7_0903200
- PF3D7_1320600: ras-related protein Rab-11A
- PF3D7_0807300: ras-related protein Rab-18
- PF3D7_1242800: rab specific GDP dissociation inhibitor
- PF3D7_0424600: plasmodium exported protein (phistb)
- PF3D7_0102200: ring-infected erythrocyte surface antigen
- PF3D7_0501300
- PF3D7_1406700: vacuolar protein sorting-associated protein 29
- PF3D7_1439800: vesicle-associated membrane protein, putative
- PF3D7_0802200: 1-cys peroxiredoxin
- PF3D7_1438900: thioredoxin peroxidase 1
- PF3D7_0814900: superoxide dismutase [Fe]
- PF3D7_0306300: glutaredoxin 1
- PF3D7_1212000: glutathione peroxidase-like thioredoxin peroxidase
- PF3D7_1419800: glutathione reductase
- PF3D7_1419300: glutathione S-transferase
- PF3D7_0512200: glutathione synthetase
- PF3D7_1027300: peroxiredoxin merozoite capping protein 1
- PF3D7_1134100: protein disulfide isomerase, putative
- PF3D7_0919400: protein disulfide-isomerase pdi-trans
- PF3D7_1215000: thioredoxin peroxidase 2
- PF3D7_0923800
- PF3D7_1457200: thioredoxin 1
- PF3D7_0303600: plasmoredoxin
- PF3D7_1352500: thioredoxin-related protein, putative
- PF3D7_0305600
- PF3D7_1362200: RuvB-like helicase 3
- PF3D7_1011700: DNA repair protein RAD23, putative
- PF3D7_1361900: proliferating cell nuclear antigen 1
- PF3D7_0904800: replication protein A1, small fragment
- PF3D7_0623900: ribonuclease H2 subunit A, putative
- PF3D7_0917600: pre-mRNA-splicing factor ATP-dependent RNA helicase PRP43, putative
- PF3D7_0507600: protein caf40, putative
- PF3D7_0909400
- PF3D7_1123900: 13 kda ribonucleoprotein-associated protein, putative
- PF3D7_0914300: met-10+ like protein, putative
- PF3D7_0903400: ATP-dependent RNA helicase ddx60, putative
- PF3D7_1360900: RNA-binding protein, putative
- PF3D7_1224300: polyadenylate-binding protein 1, putative
- PF3D7_1468700
- PF3D7_1340600: RNA lariat debranching enzyme, putative
- PF3D7_0823200: RNA-binding protein, putative
- PF3D7_1368200: ABC transporter E family member 1, putative
- PF3D7_0909800
- PF3D7_1125500: small nuclear ribonucleoprotein Sm D1, putative
- PF3D7_1350200: small nuclear ribonucleoprotein E, putative
- PF3D7_0714500: transcription elongation factor s-II, putative
- PF3D7_1014600: transcriptional coactivator ADA2
- PF3D7_0422500: pre-mRNA-splicing helicase BRR2, putative
- PF3D7_0520300
- PF3D7_1209200: U6 snRNA-associated Sm-like protein LSm7, putative
- PF3D7_1007700
- PF3D7_1026800: 40S ribosomal protein S2
- PF3D7_0719700: 40S ribosomal protein S10, putative
- PF3D7_0307100: 40S ribosomal protein S12, putative
- PF3D7_0516200
- PF3D7_1103100: 60S acidic ribosomal protein P1, putative
- PF3D7_0309600: 60S acidic ribosomal protein P2
- PF3D7_0517000: 60S ribosomal protein L12, putative
- PF3D7_1412600: deoxyhypusine synthase
- PF3D7_0524400
- PF3D7_0913200: elongation factor 1-beta
- PF3D7_0319600
- PF3D7_1357000: elongation factor 1-alpha
- PF3D7_1357100: elongation factor 1-alpha
- PF3D7_1338300: elongation factor 1-gamma, putative
- PF3D7_1451100: elongation factor 2
- PF3D7_0315100
- PF3D7_1204300: eukaryotic translation initiation factor 5A
- PF3D7_0728000: eukaryotic translation initiation factor 2 subunit alpha, putative
- PF3D7_1410600: eukaryotic translation initiation factor 2 subunit gamma, putative
- PF3D7_0716800: eukaryotic translation initiation factor 3 subunit I, putative
- PF3D7_1007900: eukaryotic translation initiation factor 3 subunit d, putative
- PF3D7_1367700: alanine--tRNA ligase
- PF3D7_0211800
- PF3D7_1213800: prolyl-tRNA synthetase proline--tRNA ligase
- PF3D7_1015200: cysteine--tRNA ligase, putative
- PF3D7_1331700: glutamine--tRNA ligase, putative
- PF3D7_1420400: glycine--tRNA ligase
- PF3D7_1332900: isoleucine--tRNA ligase, putative
- PF3D7_0622800: leucine--tRNA ligase, putative
- PF3D7_1350100
- PF3D7_1442300: tRNA import protein tRIP
- PF3D7_0717700: serine--tRNA ligase, putative
- PF3D7_1126000: threonine--tRNA ligase
- PF3D7_1461900: valine--tRNA ligase, putative
- PF3D7_1302600: deoxyhypusine hydroxylase
- PF3D7_1130200: 60S ribosomal protein P0
- PF3D7_1424100: 60S ribosomal protein L5, putative
- PF3D7_1027800: 60S ribosomal protein L3
- PF3D7_0422400: 40S ribosomal protein S19
- PF3D7_1447000
- PF3D7_1465900: 40S ribosomal protein S3
- PF3D7_1408600: 40S ribosomal protein S8e, putative
- PF3D7_1144000: 40S ribosomal protein S21
- PF3D7_1359400: Cugbp Elav-like family member 1
- PF3D7_1365900: ubiquitin-60S ribosomal protein L40
- PF3D7_1117700: GTP-binding nuclear protein RAN/TC4
- PF3D7_0523000
- PF3D7_1211900: non-SERCA-type Ca2+ -transporting P-ATPase, ATP4
- PF3D7_0406100: V-type proton ATPase subunit B
- PF3D7_1311900: V-type proton ATPase catalytic subunit A
- PF3D7_1110400: RNA-binding protein, putative
- PF3D7_0817300: conserved Plasmodium protein, unknown function, asparagine-rich antigen
- PF3D7_0105700: asparagine-rich antigen Pfa35-2
- PF3D7_0515800: BolA-like protein, putative
- PF3D7_1236100: clustered-asparagine-rich protein
- PF3D7_1226300: haloacid dehalogenase-like hydrolase, putative
- PF3D7_1018200: serine/threonine protein phosphatase 8, putative
- PF3D7_0323000
- PF3D7_1358900: GTP-binding protein, putative
- PF3D7_1344100
- PF3D7_0602200
- PF3D7_1011800: PRE-binding protein
- PF3D7_0906600: zinc finger protein, putative

Category: Biochemistry > Post-translational - Other protein modifications
